MNXR160839: Phospholipase A2 (20:5(5Z,8Z,11Z,14Z,17Z)/22:6(4Z,7Z,10Z,13Z,16Z,19Z)) (PA)

Reaction: 1-(5Z,8Z,11Z,14Z,17Z)-Eicosapentaenoyl-sn-glycerol-3-phosphate (MNXM1091660) + (4Z,7Z,10Z,13Z,16Z,19Z)-docosahexaenoate (MNXM7161) = 1-5,8,11,14,17-eicosapentaenoyl-2-4,7,10,13,16,19-docosahexaenoyl-sn-glycerol-3-phosphate (MNXM1093581) + H2O (WATER)
Not balanced or not checked.
Compounds:
- 1-(5Z,8Z,11Z,14Z,17Z)-Eicosapentaenoyl-sn-glycerol-3-phosphate (MNXM1091660; biggM:1eicos58111417eg3p)
- (4Z,7Z,10Z,13Z,16Z,19Z)-docosahexaenoate (MNXM7161; chebi:77016), C22H31O2, charge -1, SMILES CC/C=C\C/C=C\C/C=C\C/C=C\C/C=C\C/C=C\CCC(=O)[O-]
- 1-5,8,11,14,17-eicosapentaenoyl-2-4,7,10,13,16,19-docosahexaenoyl-sn-glycerol-3-phosphate (MNXM1093581; biggM:pa205n3226n3)
- H2O (WATER; mnx:WATER), H2O, charge 0, SMILES [H]O[H]

The same reaction in each source database:
- BiGG PLA2PA_EPA_DHA_c (Phospholipase A2 (20:5(5Z,8Z,11Z,14Z,17Z)/22:6(4Z,7Z,10Z,13Z,16Z,19Z)) (PA)): H+ + Cervonic acid, C22:6 n-3 + 1-(5Z,8Z,11Z,14Z,17Z)-Eicosapentaenoyl-sn-glycerol-3-phosphate = H2O H2O + 1-5,8,11,14,17-eicosapentaenoyl-2-4,7,10,13,16,19-docosahexaenoyl-sn-glycerol-3-phosphate
